rab11a (ZFIN:ZDB-GENE-041114-53)
GO-CAM causal activity model. Organism: Danio rerio.

Annotated activities:
- rab11a acts causally upstream of or within Kupffer's vesicle development [genetic interaction: PMID 23482490]
- rab11a acts causally upstream of or within angiogenesis [mutant phenotype: PMID 19389629]
- rab11a acts causally upstream of or within melanosome transport [mutant phenotype: PMID 21273506]
- rab11a acts causally upstream of or within vasculature development [mutant phenotype: PMID 24785348]
Other statements:
- rab11a (located in recycling endosome) [direct assay: PMID 21976318]